MNXR156237: CDP-ethanolamine: diacylglycerol ethanolamine phosphotransferase (18:2(9Z,12Z)/18:2(9Z,12Z))

Reaction: Phosphatidylethanolamine(18:2(9Z,12Z)/18:2(9Z,12Z)) (MNXM1093887) + CMP (MNXM1103302) = CDP-ethanolamine (MNXM1103456) + 1,2-Diacyl-sn-glycerol (dioctadec-9-12-dienoyl, n-C18 2) (MNXM147347)
Not balanced or not checked.
Compounds:
- Phosphatidylethanolamine(18:2(9Z,12Z)/18:2(9Z,12Z)) (MNXM1093887; biggM:pe182_9_12)
- CMP (MNXM1103302; chebi:60377), C9H12N3O8P, charge -2, SMILES NC1=NC(=O)N([C@@H]2O[C@H](COP(=O)([O-])[O-])[C@@H](O)[C@H]2O)C=C1
- CDP-ethanolamine (MNXM1103456; chebi:57876), C11H19N4O11P2, charge -1, SMILES NC1=NC(=O)N([C@@H]2O[C@H](COP(=O)([O-])OP(=O)([O-])OCC[NH3+])[C@@H](O)[C@H]2O)C=C1
- 1,2-Diacyl-sn-glycerol (dioctadec-9-12-dienoyl, n-C18 2) (MNXM147347; biggM:12dgr182_9_12)

The same reaction in each source database:
- BiGG ETHAPT_LNA_LNA_c (CDP-ethanolamine: diacylglycerol ethanolamine phosphotransferase (18:2(9Z,12Z)/18:2(9Z,12Z))): CMP C9H12N3O8P + H+ + Phosphatidylethanolamine(18:2(9Z,12Z)/18:2(9Z,12Z)) = CDPethanolamine C11H19N4O11P2 + 1,2-Diacyl-sn-glycerol (dioctadec-9-12-dienoyl, n-C18 2)
